# CERK (ceramide kinase)

Organism: Homo sapiens
Source: PhosphoSitePlus regulatory sites

Modified sites with a known effect (2):
- S340 phosphorylation: PAQHTVGsPRDRKPC | function: protein stabilization | PMID 19899769
- S427 phosphorylation: LILIRKCsRFNFLRF | domain CERK_C | function: enzymatic activity, induced | PMID 19899769

Protein type: EC 2.7.1.138; Kinase, lipid; Lipid Metabolism - sphingolipid
UniProt: Q8TCT0
